Caption: Regulatory diagram of lysine lactylation and acetylation in glycolytic pathway of S. mutansThis schematic represents the glycolysis pathway in the cytoplasm of S. mutans, illustrating the sites of lysine lactylation (Kla) and acetylation (Kac) on glycolytic enzymes. These enzymes are denoted by their abbreviations, with circles indicating the sites of Kla or Kac. The dual-function acyltransferase ActA, which catalyzes both Kla and Kac on LDH and negatively regulates its enzymatic activity, is highlighted. The metabolism-PTM-metabolism feedback loop facilitates bacteria to fine-tune their metabolism through PTMs in response to the available metabolic intermediates. PTM, post-translational modification; Pgi, glucose-6-phosphate isomerase; PfkA, 6-phosphofructokinase; FbaA, fructose-bisphosphate aldolase; TpiA, triosephosphate isomerase; GapN, NADP-dependent glyceraldehyde-3-phosphate dehydrogenase; GapC, glyceraldehyde-3-phosphate dehydrogenase; Pgk, phosphoglycerate kinase; GpmA, 2,3-bisphosphoglycerate-dependent phosphoglycerate mutase; Eno, enolase; PykF, pyruvate kinase; LDH, lactate dehydrogenase; PFL, pyruvate-formate lyase
Paper: Crosstalk Between Lysine Lactylation and Acetylation Regulates Lactate Dehydrogenase in Streptococcus mutans. Qizhao Ma, et al. Genomics Proteomics Bioinformatics. 2025 Dec;23(6). PMC13221243, F8
Pathway figure: Regulatory diagram of lysine lactylation and acetylation in glycolytic pathway of S
